a (3R)-3-hydroxydecanoyl-[acp domain within a fatty acid synthase] (cpd48625) in ModelSEED biochemistry

formula C24H44N3O10PR2S, charge 0; SMILES *[NH2+][C@@H](COP(=O)([O-])OCC(C)(C)[C@@H](O)C(=O)NCCC(=O)NCCSC(=O)C[C@H](O)CCCCCCC)C(*)=O

MetaCyc Beta-hydroxydecanoyl-TYPE-I-FAS-ACPs

Consumed in:
- a (3R)-3-hydroxydecanoyl-[acp domain within a fatty acid synthase] <=> H2O + a (2E)-dec-2-enoyl-[acp domain within a fatty acid synthase] (rxn57509)
- NADP + a (3R)-3-hydroxydecanoyl-[acp domain within a fatty acid synthase] <=> NADPH + H+ + a 3-oxodecanoyl-[acp domain within a fatty acid synthase] (rxn58121)